2,4,5 trimethylthiazoline
Mus musculus, Comparative Toxicogenomics Database, MeSH C451263

2,4,5 trimethylthiazoline results in increased activity of protein:
- Tas2r143 (PMID 29347925)

Effects on cell and tissue processes:
- 2,4,5 trimethylthiazoline results in increased positive regulation of behavioral fear response (PMID 29347925)
- 2,4,5 trimethylthiazoline results in increased positive regulation of cytosolic calcium ion concentration, in Enteroendocrine Cells, Cell Line, Tumor (PMID 29347925)
- 2,4,5 trimethylthiazoline results in increased positive regulation of neuronal signal transduction, in Olfactory Pathways, Ganglia, Sensory, Neurons (PMID 29347925)
